cnot3a (ZFIN:ZDB-GENE-040927-6)
Organism: Danio rerio
Type: Gene Ontology causal activity model

Annotated activities:
- cnot3a acts causally upstream of or within digestive tract development [mutant phenotype: PMID 31231471]